DBF4 (SGD:S000002459)
Organism: Saccharomyces cerevisiae S288C
Type: Gene Ontology causal activity model

Annotated activities:
- DBF4 has DNA replication origin binding [PMID 8066465]
- DBF4 acts in DNA replication initiation [PMID 8474449]
- DBF4 acts in positive regulation of protein phosphorylation [PMID 8474449]
- DBF4 acts in positive regulation of DNA replication initiation [PMID 9407029]
- DBF4 acts in negative regulation of exit from mitosis [PMID 19478884]
- DBF4 acts in positive regulation of protein phosphorylation (input CDC7) [PMID 19692334]
- DBF4 acts in premeiotic DNA replication [PMID 16319063]
- DBF4 acts in positive regulation of meiosis I [PMID 16319063]
- DBF4 acts in mitotic DNA replication checkpoint signaling [PMID 18372119]
- DBF4 has protein serine/threonine kinase activator activity [PMID 8474449]
- DBF4 has zinc ion binding [PMID 30358795]
Other statements:
- DBF4 (located in chromatin) [PMID 10508166]
- DBF4 (located in chromosome, centromeric region) [PMID 23746350]
- DBF4 (located in cytoplasm) [PMID 22842922]
- DBF4 (located in nucleus) [PMID 22842922]
- DBF4 (part of Dbf4-dependent protein kinase complex) [PMID 8474449]